Medium branched chain fatty acids improve the profile of tricarboxylic acid cycle intermediates in mitochondrial fatty acid Beta-oxidation deficient cells: A comparative study
Medium branched chain fatty acids improve the profile of tricarboxylic acid cycle intermediates in mitochondrial fatty acid β-oxidation deficient cells: A comparative study. Anuradha Karunanidhi, et al. J Inherit Metab Dis. ;45(3):541-556. PMC9090965, F3

Proposed metabolic pathway of 6-amino-2,4-dimethylheptanoyl-CoA, the CoA ester of 6-amino-2,4-dimethylheptanoic acid. LCAD is expected to carry out the first α,β-dehydrogenation step of this CoA ester. Two succinyl-CoA and one pyruvate are expected as the active anaplerotic contribution of the amino fatty acid with possible channeling of the latter to other functions including gluconeogenesis via conversion to oxaloacetate by pyruvate carboxylase

Text mining of the figure suggests these Homo sapiens genes: BRCA2, FANCD2, PSEN1, MAP3K8, SULT1E1, ACADL, CALD1, ATP8A2, WDTC1
